Possible Homo sapiens genes, matched automatically to the figure's text: RHOA, RRAD, GLS2, GAMT, PGC

Caption: Wild-type p53 generally functions to induce circulating glucose level by (A) suppressing glucose uptake; (B) inhibiting aerobic glycolysis; and (C) promoting gluconeogenesis. The genes in squares represent transcriptional targets of p53. In (A), the genes colored in orange and blue represent positive and negative regulators of glucose uptake, respectively. In (B), the genes colored in orange and blue represent positive and negative regulators of glycolysis. In (C), the genes colored in blue represents positive regulators of gluconeogenesis. PPP, pentose phosphatase pathway; TCA cycle, the citric acid cycle; PDH, pyruvate dehydrogenase; PG, phosphoglycerate.
Paper: The role of the p53 tumor suppressor in metabolism and diabetes. Che-Pei Kung, et al. J Endocrinol. ;231(2):R61-R75. PMC5148674, Figure 3
Pathway figure: The p53 tumor suppressor in metabolism and diabetes
